Protein Modification (MetaCyc pathway class)

ModelSEED biochemistry holds 268 reactions in this class.

Broader classes: Macromolecule Modification

Narrower classes: Protein Glycosylation

Pathways whose reactions all fall in this class (34):
- α-dystroglycan glycosylation (8 reactions)
- 5-oxo-L-proline metabolism (7 reactions)
- ABH and Lewis epitopes biosynthesis from type 1 precursor disaccharide (11 reactions)
- ABH and Lewis epitopes biosynthesis from type 2 precursor disaccharide (14 reactions)
- Ac/N-end rule pathway (21 reactions)
- Arg/N-end rule pathway (eukaryotic) (14 reactions)
- biosynthesis of Lewis epitopes (H. pylori) (13 reactions)
- complex N-linked glycan biosynthesis (plants) (15 reactions)
- complex N-linked glycan biosynthesis (vertebrates) (17 reactions)
- glycosaminoglycan-protein linkage region biosynthesis (8 reactions)
- i antigen and I antigen biosynthesis (8 reactions)
- lipoprotein posttranslational modification (6 reactions)
- mucin core 1 and core 2 O-glycosylation (10 reactions)
- mucin core 3 and core 4 O-glycosylation (4 reactions)
- N-end rule pathway I (prokaryotic) (3 reactions)
- N-end rule pathway II (prokaryotic) (2 reactions)
- procollagen hydroxylation and glycosylation (9 reactions)
- protein N-glycosylation (bacterial) (11 reactions)
- protein N-glycosylation (Haloferax volcanii) (11 reactions)
- protein N-glycosylation (Methanococcus voltae) (5 reactions)
- protein N-glycosylation initial phase (eukaryotic) (22 reactions)
- protein N-glycosylation processing phase (plants and animals) (22 reactions)
- protein N-glycosylation processing phase (yeast) (5 reactions)
- protein NEDDylation (3 reactions)
- protein O-[N-acetyl]-glucosylation (2 reactions)
- protein O-glycosylation (Neisseria) (10 reactions)
- protein O-mannosylation I (yeast) (8 reactions)
- protein O-mannosylation II (mammals, core M1 and core M2) (6 reactions)
- protein O-mannosylation III (mammals, core M3) (6 reactions)
- protein Pupylation and dePupylation (3 reactions)
- protein S-nitrosylation and denitrosylation (5 reactions)
- protein SAMPylation and SAMP-mediated thiolation (6 reactions)
- protein ubiquitination (10 reactions)
- terminal O-glycans residues modification (via type 2 precursor disaccharide) (13 reactions)